Pathway figure: EcDNA in drug resistance
Paper: Insight on ecDNA-mediated tumorigenesis and drug resistance. Qing Huang, et al. Heliyon. 2024 Mar 30;10(6). PMC10966608, F4
Candidate Homo sapiens genes, from OCR of the figure and alias matching: EGFR, BRAF, DHFR

Caption: The role of ecDNA in drug resistance. (A) Erlotinib targets the EGFR protein kinase structural domain and is able to remove the EGFR gene from ecDNA. Once discontinuation of erlotinib, the clonal EGFR mutation located on ecDNA reappeared. BRAF inhibitor (BRAFi) therapy targeting the MAPK signaling pathway for the treatment of BRAFV600MUT on ecDNA tumors results in the rapid development of acquired resistance. (B) Cancer cells treated with MTX led to an increased copy number of the DHFR genes, which leads to abundant expression of the DHFR gene, overcoming the inhibitory effect of MTX on folate metabolism, maintaining DNA anabolic activity and rendering the drug resistant
